Inorganic Ion Transport and Metabolism in an organism that the file does not name
Subsystem of Published model iCR744, a genome-scale metabolic model of an organism that the file does not name. It holds 3 reactions and 2 genes.
The model file names no subsystems; reactions are grouped by the subsystem or pathway that their identifiers have in BiGG, VMH, KEGG or MetaCyc, so a group may be only a fragment of its pathway.

- buts + fmnRD + o2 => btal + fmn + h2o + h + so3 in the cytoplasm. FMN-dependent monooxygenase (butanesulfonate) (EC 1.14.14.34, 1.14.14.5, 1.14.14.), encoded by Rfer_1780 or Rfer_1777.
- fmnRD + hexs + o2 => fmn + h2o + h + hxal + so3 in the cytoplasm. FMN-dependent monooxygenase (hexanesulfonate), encoded by Rfer_1780 or Rfer_1777.
- fmnRD + istnt + o2 => fmn + gcald + h2o + h + so3 in the cytoplasm. FMN-dependent monooxygenase (isethionate), encoded by Rfer_1780 or Rfer_1777.

Genes: Rfer_1780, Rfer_1777